Organism: Rattus norvegicus
Assembly: Heteropentamer

Components:
Gabrg2 (Gamma-aminobutyric acid receptor subunit gamma-2, UniProt P18508), 1 copy
Gabra3 (Gamma-aminobutyric acid receptor subunit alpha-3, UniProt P20236), 2 copies
Gabrb3 (Gamma-aminobutyric acid receptor subunit beta-3, UniProt P63079), 2 copies

Ligands: Gamma-aminobutyric acid (CHEBI:16865)
Rhea reactions: RHEA:29823
Evidence: biological system reconstruction evidence based on orthology evidence used in manual assertion (ECO:0005544)
References: PMID 20038526, PMID 34417930, PMID 18790874

Complex: GABA-A receptor, alpha3-beta3-gamma2
Complex Portal accession: CPX-409
Also called: GABA-A receptor alpha3-beta3-gamma2; GABRA3-GABRB3-GABRG2 receptor; Gamma-aminobutyric acid (GABA-A) receptor; GABA-A (a3-b3-g2) receptor

Ligand-gated chloride channel which acts as the main driver of fast inhibitory neurotransmission in the nervous system. GABA (CHEBI:16865), the major inhibitory neurotransmitter in the vertebrate brain, mediates neuronal inhibition by binding to the GABA/benzodiazepine receptor and opening a chloride ion-selective pore. GABA-A receptors assemble in specific combinations of receptor subunits from a pool of nineteen in a cell-type specific manner, giving rise to receptors with distinct distributions and functions in both physiological and disease states. Their many allosteric sites, which bind compounds with anticonvulsant, anti-anxiety, analgesic, sedative and anaesthetic properties make GABA-A receptors attractive drug targets..

Properties: Receptor components comprise an extracellular domain (ECD) rich in beta-sheets, a transmembrane domain (TMD) consisting of four alpha helices, and two intracellular, unstructured loops; a short M1–2 and a longer M3–4 loop, connecting the alpha-helices. The ECDs harbor the sites for the natural agonist GABA and drugs, such as benzodiazepines, while the TMD hosts the binding site for allosteric modulators such as endogenous neurosteroids.

Gene Ontology: GABA-A receptor complex (GO:1902711); chloride channel activity (GO:0005254); GABA-A receptor activity (GO:0004890); benzodiazepine receptor activity (GO:0008503); gamma-aminobutyric acid signaling pathway (GO:0007214)